Imidazoles
Ovis aries, Comparative Toxicogenomics Database, MeSH D007093

Imidazoles analog results in decreased activity of protein:
- PTGS1 (PMID 16190777)
